9alpha-copalyl diphosphate = syn-isopimara-7,15-diene + diphosphate
Rhea reaction RHEA:62188

Participants:
- 9alpha-copalyl diphosphate [5α,9β,10α-labda-8(20),13-dien-15-yl diphosphate(3−)]: CHEBI:58622; formula C20H33O7P2, charge -3; SMILES C=C1CC[C@H]2C(C)(C)CCC[C@]2(C)[C@@H]1CC/C(C)=C/COP(=O)([O-])OP(=O)([O-])[O-]
- syn-isopimara-7,15-diene: CHEBI:145566; formula C20H32, charge 0; SMILES C=C[C@@]1(C)CC[C@@H]2C(=CC[C@H]3C(C)(C)CCC[C@]23C)C1
- diphosphate [diphosphate(3−)]: CHEBI:33019; formula HO7P2, charge -3; SMILES O=P([O-])([O-])OP(=O)([O-])O
Reaction SMILES (left to right): [H][C@@]12CCC(=C)[C@@H](CC/C(C)=C/COP(=O)([O-])OP(=O)([O-])[O-])[C@@]1(C)CCCC2(C)C>>[H][C@@]12C/C=C3/C[C@@](C)(C=C)CC[C@@]3([H])[C@@]1(C)CCCC2(C)C.O=P([O-])([O-])OP(=O)([O-])O
Status: approved, chemically balanced.
Gene Ontology function: GO:0106243 syn-isopimara-7,15-diene synthase activity

Enzymes curated in Swiss-Prot (1 proteins, 1 organisms):
- Vitex agnus-castus (Chaste tree): TPS6, Class I diterpene synthase TPS6, chloroplastic (A0A2K9RFZ9; physiological direction left-to-right; experimental; PMID:29315936)

Literature: PMID:23009879, PMID:26749264, PMID:29315936
